Organism: Homo sapiens
Category: Drug Action

Compounds and other labels in the diagram
Norelgestromin

Pathway: Norelgestromin Drug Metabolism Action Pathway (PW145754)